MNXR133988: reaction in the MetaNetX namespace

Reaction: N-Succinyl-D-arginine = N(2)-succinyl-L-arginine
Not balanced or not checked.
Compounds:
- N-Succinyl-D-arginine (MNXM164962; sabiorkM:24645)
- N(2)-succinyl-L-arginine (MNXM1756; chebi:58241), C10H17N4O5, charge -1, SMILES NC(=[NH2+])NCCC[C@H](NC(=O)CCC(=O)[O-])C(=O)[O-]
EC numbers: 5.1.1

The same reaction in each source database:
- SABIO-RK 9776: N-Succinyl-L-arginine = N-Succinyl-D-arginine
